MNXR113378: 10-hydroxy-alpha-humulene:NAD+ oxidoreductase

Reaction: NADH + H(+) + zerumbone = 10-hydroxy-alpha-humulene + NAD(+)
Mass and charge balanced.
Compounds:
- NADH (MNXM10; chebi:57945), C21H27N7O14P2, charge -2, SMILES NC(=O)C1=CN([C@@H]2O[C@H](COP(=O)([O-])OP(=O)([O-])OC[C@H]3O[C@@H](N4C=NC5=C4N=CN=C5N)[C@H](O)[C@@H]3O)[C@@H](O)[C@H]2O)C=CC1
- H(+) (MNXM1; mnx:PROTON), H, charge 1, SMILES [H+]
- zerumbone (MNXM738686; chebi:63892), C15H22O, charge 0, SMILES C/C1=C\CC(C)(C)/C=C/C(=O)/C(C)=C/CC1
- 10-hydroxy-alpha-humulene (MNXM2906; chebi:63893), C15H24O, charge 0, SMILES C/C1=C\CC(C)(C)/C=C/C(O)/C(C)=C/CC1
- NAD(+) (MNXM8; chebi:57540), C21H26N7O14P2, charge -1, SMILES NC(=O)C1=CC=C[N+]([C@@H]2O[C@H](COP(=O)([O-])OP(=O)([O-])OC[C@H]3O[C@@H](N4C=NC5=C4N=CN=C5N)[C@H](O)[C@@H]3O)[C@@H](O)[C@H]2O)=C1
EC numbers: 1.1.1.326 (zerumbone synthase)

The same reaction in each source database:
- KEGG R09988 (10-hydroxy-alpha-humulene:NAD+ oxidoreductase): 10-Hydroxy-alpha-humulene + NAD+ <=> Zerumbone + NADH + H+
- MetaCyc RXN-10629: 10-hydroxy-alpha-humulene + NAD+ => zerumbone + NADH + H+
- Rhea 32327: 10-hydroxy-alpha-humulene + NAD(+) = zerumbone + NADH + H(+)
- ModelSEED rxn16834 (10-hydroxy-alpha-humulene:NAD+ oxidoreductase; R09988; zerumbone synthase): NAD + 10-Hydroxy-alpha-humulene = NADH + H+ + Zerumbone
